Pathway figure: Simplified diagram of the canonical Wnt/Beta-catenin signaling pathway
Paper: Wnt signaling in breast cancer: have we come full circle?. Anthony MC Brown. Breast Cancer Res. 2001;3(6):351-355. PMC138699, Figure 1
Text mining of the figure suggests these Homo sapiens genes: APC, GSK3B, CTNNB1

Caption: Simplified diagram of the canonical Wnt/β-catenin signaling pathway. Wnt proteins bind to receptors thought to be composed of a Frizzled protein and either of the low density lipoprotein receptor-related proteins LRP5 or LRP6. Signaling via Dishevelled and/or Axin then results in inactivation of a multiprotein complex that normally renders β-catenin unstable. This complex (shown by a dotted rectangle) includes Axin, APC, and glycogen synthase kinase-3β (GSK-3β). By inhibiting this complex, Wnt signals lead to accumulation of β-catenin in the cytosol and its entry into the nucleus. Once in the nucleus, β-catenin binds to proteins of the T-cell factor (Tcf)/lymphoid enhancer factor-1 (Lef1) family and modulates the expression of several target genes. * Components of the pathway identified as oncogenes in naturally occurring mouse or human cancers, ** components identified as tumor suppressors.
